Reaction: diphosphate (MNXM11) + 17-(4-hydroxyphenyl)heptadecanoyl-5'-AMP (MNXM162732) = 17-(4-hydroxyphenyl)heptadecanoate (MNXM162731) + H(+) (MNXM1) + ATP (MNXM3)
Mass and charge balanced.

The same reaction in each source database:
- KEGG: ATP + 17-(4-Hydroxyphenyl)heptadecanoate <=> Diphosphate + 17-(4-Hydroxyphenyl)heptadecanoyl adenylate
- MetaCyc: ATP + 17-(4-hydroxyphenyl)heptadecanoate + H+ => diphosphate + 17-(4-hydroxyphenyl)heptadecanoyl adenylate
- Rhea: 17-(4-hydroxyphenyl)heptadecanoate + ATP + H(+) = 17-(4-hydroxyphenyl)heptadecanoyl-5'-AMP + diphosphate
- ModelSEED: ATP + 17-(4-hydroxyphenyl)heptadecanoate = PPi + 17-(4-hydroxyphenyl)heptadecanoyl adenylate

Names: 4-hydroxyphenylalkanoate adenylyltransferase FadD29
EC numbers: 6.2.1.51 (4-hydroxyphenylalkanoate adenylyltransferase FadD29)
Source identifiers: KEGG R11537, MetaCyc RXN-17213, Rhea 49364, ModelSEED rxn40956
MetaNetX MNXR114830
